Pathway figure: The SREBP pathway
Paper: Cholesterol feedback: from Schoenheimer's bottle to Scap's MELADL. Michael S. Brown, et al. J Lipid Res. 2009 Apr;50(Suppl):S15-S27. PMC2674699, F3

Caption: The SREBP pathway. When cells are depleted of sterols, Scap transports SREBPs from the ER to the Golgi apparatus. Release of SREBPs from the membrane is initiated by Site-1 Protease (S1P), a Golgi-located protease that cleaves SREBPs in the luminal loop between the two membrane-spanning sequences. Once the two halves of the SREBP are separated, a second Golgi protease, Site-2 Protease (S2P), cleaves the NH2-terminal bHLH-Zip domain of SREBP at a site located within the membrane-spanning region. After the second cleavage, the NH2-terminal bHLH-Zip domain leaves the membrane, carrying three hydrophobic residues at its COOH-terminus. The cleaved SREBP enters the nucleus, where it activates genes controlling lipid synthesis and uptake.
